Pathway figure: Wnt Signaling pathway
Paper: Effects of S-Adenosylhomocysteine Hydrolase Downregulation on Wnt Signaling Pathway in SW480 Cells. Ivana Pavičić, et al. Int J Mol Sci. 2023 Nov;24(22). PMC10671441, F2
Candidate Homo sapiens genes, from OCR of the figure and alias matching: CTNNB1, APC, APC2, AXIN1, WIF1, MARK2, MAP4K1, TAB1, MAP3K7, BTRC, MDM2, CDKN2A, TP53, RUVBL2, NLK, NR5A2, JUN, CCND1, TCF4, HNF1A, MYC, PPARD, DKK1, SFRP1, AXIN2, CD44

Caption: Wnt Signaling pathway. The diagram provides an overview of the major components and interactions within the Wnt signaling pathway such as LEF1 and TCF/LEF1 complex. The color assignments in IPA are based on statistical analyses, such as the z-score. The z-score compares the observed gene expression changes in a given dataset to a reference dataset, assessing the significance and direction of those changes. Positive z-scores indicate upregulation = red, orange = activated, whereas negative z-scores indicate downregulation = green, blue = inhibited, and z-scores close to zero indicate no significant change = no color, and purple indicates interactions of two or more factors. The color scheme employed in this figure is consistent with the color scheme utilized in all presented figures
